Regulated operon: yflS
Species: Bacillus subtilis 168
Database: DBTBS 4.1

Genes
Genes Synonyms Direction Genome position Function COG ID
yflS
+ 829382..830818 COG0471P

Operon evidence: Northern blotting (1.45 kb transcript)
Reference: Tanaka K, et al. (2003), Genbank D86417
Comments: Northern blotting results in BSORF also show a pel-yflS trancript.

Promoters

Binding factor Regulation Location Absolute position Binding seq.(cis-element) Experimental evidence
YufM Positive -101:-47 (from translation start site) 829281..829336 AACCTTTGTGTTTTTTAATTAATTAAAATGTTTATTAACTTAGTTAAGGAGTAGAA Tanaka K, et al. (2003): RG NB PE FT

Terminator

Terminator sequence Absolute position Position from stop codon Free energy [kcal/mol] Downstream of
AAAAAGGCAGACGCGGTCTGCCTTTTTTTATTTTCAC
     >>>>>>>   <<<<<<<
830828..830844
10..26
-12.6
yflS
